Chorismate biosynthesis in Mycobacterium ulcerans (strain Agy99)

Class: Metabolic intermediate biosynthesis

Sub-pathway: chorismate from D-erythrose 4-phosphate and phosphoenolpyruvate
Step 5 of 7: Shikimate kinase, gene aroK (MUL_1760), UniProt A0PPH1, EC 2.7.1.71
  shikimate + ATP = 3-phosphoshikimate + ADP + H(+) [RHEA:13121]
  Cofactors: Mg(2+)
  Location: Cytoplasm
  Function: Catalyzes the specific phosphorylation of the 3-hydroxyl group of shikimic acid using ATP as a cosubstrate.
  Evidence for the pathway: by sequence model
Step 6 of 7: 3-phosphoshikimate 1-carboxyvinyltransferase, gene aroA (MUL_2560), UniProt A0PRD3, EC 2.5.1.19
  3-phosphoshikimate + phosphoenolpyruvate => 5-O-(1-carboxyvinyl)-3-phosphoshikimate + phosphate [RHEA:21256]
  Location: Cytoplasm
  Evidence for the pathway: by sequence model
Step 7 of 7: Chorismate synthase, gene aroC (MUL_1759), UniProt A0PPH0, EC 4.2.3.5
  5-O-(1-carboxyvinyl)-3-phosphoshikimate = chorismate + phosphate [RHEA:21020]
  Cofactors: FMNH2
  Function: Catalyzes the anti-1,4-elimination of the C-3 phosphate and the C-6 proR hydrogen from 5-enolpyruvylshikimate-3-phosphate (EPSP) to yield chorismate, which is the branch point compound that serves as the starting substrate for the three terminal pathways of aromatic amino acid biosynthesis. This reaction introduces a second double bond into the aromatic ring system.
  Evidence for the pathway: by sequence model
